Published model iMO1056: genome-scale metabolic model of Pseudomonas aeruginosa PAO1

The model has 1110 reactions, 879 metabolites and 1054 genes. Metabolites by compartment: cytosol 758, extracellular 121.
The model file names no subsystems; reactions are grouped by the subsystem or pathway that their identifiers have in BiGG, VMH, KEGG or MetaCyc, so a group may be only a fragment of its pathway.

Subsystems (reactions, genes):
- Reactions with no subsystem: 261, 303
- Exchange and demand reactions: 217, 0
- Transport: 122, 243
- Cofactor and Prosthetic Group Biosynthesis: 79, 86
- Nucleotide Salvage Pathway: 52, 26
- Arginine and proline metabolism: 30, 32
- Cell Envelope Biosynthesis: 23, 27
- Alternate Carbon Metabolism: 22, 31
- Purine and Pyrimidine Biosynthesis: 20, 26
- Valine, leucine, and isoleucine metabolism: 18, 22
- tRNA charging: 17, 21
- Glycolysis / Gluconeogenesis: 16, 19
- Transport, extracellular: 15, 20
- Threonine and Lysine Metabolism: 14, 20
- Tyrosine, Tryptophan, and Phenylalanine Metabolism: 12, 18
- Histidine metabolism: 12, 17
- Methionine Metabolism: 9, 8
- Oxidative Phosphorylation: 9, 35
- Citric Acid Cycle: 8, 17
- Folate Metabolism: 8, 17
- Cysteine Metabolism: 7, 12
- Lipopolysaccharide Biosynthesis / Recycling: 7, 6
- Alanine and Aspartate Metabolism: 7, 11
- Pentose phosphate pathway: 7, 7
- ATP-driven transport: 6, 22
- Anaplerotic Reactions: 6, 7
- Glycine and Serine Metabolism: 6, 3
- Membrane Lipid Metabolism: 5, 6
- Amino acids and related molecules: 5, 7
- Porphyrin and chlorophyll metabolism: 5, 5
- Intracellular demand: 4, 0
- Pyruvate metabolism: 4, 7
- Nitrogen metabolism: 4, 6
- Glutamate metabolism: 4, 11
- Methionine and cysteine metabolism: 2, 2
- Thiamine metabolism: 2, 2
- Other function: 2, 6
- Tryptophan metabolism: 2, 2
- Carbohydrates and related molecules: 2, 2
- Heme synthesis: 2, 6
- Purine synthesis: 2, 4
- Glycerophospholipid metabolism: 2, 1
- Vitamin B6 metabolism: 2, 1
- Exchange/demand reaction: 1, 0
- beta-Alanine metabolism: 1, 0
- Fatty Acid Degradation: 1, 0
- Lipids: 1, 1
- Vitamin B12 metabolism: 1, 2
- Purine metabolism (De novo): 1, 1
- IMP Biosynthesis: 1, 2
- Fructose and mannose metabolism: 1, 1
- Purine catabolism: 1, 1
- Peptidoglycan biosynthesis: 1, 1
- Urea cycle/amino group metabolism: 1, 3
- Biomass and maintenance functions: 1, 0
- Fatty acid biosynthesis: 1, 1
- Pantothenate and CoA biosynthesis: 1, 1
- ROS Detoxification: 1, 3
- Cell Wall/Membrane/Envelope Metabolism: 1, 1
- Folate biosynthesis: 1, 1
- Tetrahydramethanopterin Biosynthesis: 1, 1
- Fatty acid synthesis: 1, 1
- Methane metabolism: 1, 3
- Photosynthesis: 1, 1
- Galactose metabolism: 1, 1
- GlycolysisGluconeogenesis: 1, 1
- Glyoxylate Metabolism: 1, 1
- Glycine, serine, alanine, and threonine metabolism: 1, 1
- Glyoxylate and dicarboxylate metabolism: 1, 15
- Glutathione metabolism: 1, 1
- Riboflavin metabolism: 1, 2
- Butanoate metabolism: 1, 1
- Terpenoid backbone biosynthesis: 1, 1
- Ubiquinone and other terpenoid-quinone biosynthesis: 1, 1
- Methylglyoxal Metabolism: 1, 3
- Transport, Vacuolar: 1, 1
- Inositol Metabolism: 1, 3
- Nicotinate and nicotinamide metabolism: 1, 2
- Amino Acid Metabolism: 1, 1
- ORN transport: 1, 8
- TCA cycle: 1, 1
- Cofactor biosynthesis: Vitamin B12: 1, 1
- Benzoate degradation: 1, 1
- Propanoate metabolism: 1, 1
- Peptidoglycan Metabolism: 1, 0
- Phenylalanine, tyrosine and tryptophan biosynthesis: 1, 1
- Tetrahydrobiopterin: 1, 1
- Pyridoxine Metabolism: 1, 1
- Sulfur metabolism: 1, 1
- Aminosugars metabolism: 1, 1
- Polyprenyl Metabolism: 1, 1
- Nucleotides and nucleic acids: 1, 1
- Nucleotide interconversion: 1, 1
- ': 1, 0

Biomass reaction Biomass reaction for E coli precursor (core) growth: 1.5 3-Phospho-D-glycerate + 3.7 Acetyl-CoA + 1.1 2-Oxoglutarate + 41.3 ATP + 0.4 D-Erythrose 4-phosphate + 0.1 D-Fructose 6-phosphate + 0.1 Glyceraldehyde 3-phosphate + 0.2 D-Glucose 6-phosphate + 3.5 Nicotinamide adenine dinucleotide + 18.2 Nicotinamide adenine dinucleotide phosphate - reduced + 1.8 Oxaloacetate + 0.5 Phosphoenolpyruvate + 2.8 Pyruvate + 0.9 alpha-D-Ribose 5-phosphate => 41.3 ADP + 3.7 Coenzyme A + 9 H+ + 3.5 Nicotinamide adenine dinucleotide - reduced + 18.2 Nicotinamide adenine dinucleotide phosphate + 41.3 Phosphate

Biomass reaction Pseudomonas biomass w/ heme: 0.045754 5-Methyltetrahydrofolate + 0.007686 Pseudomonas aeruginosa LPS core + KDO2-lipidA + 4.5e-05 Acetyl-CoA + 0.446559 L-Alanine + 0.000915 AMP + 0.25714 L-Arginine + 0.20955 L-Asparagine + 0.20955 L-Aspartate + 41.8483 ATP + 9.6e-05 cardiolipin + 5e-06 Coenzyme A + 0.1153 CTP + 0.079612 L-Cysteine + 0.022602 dATP + 0.023243 dCTP + 0.023243 dGTP + 0.022602 dTTP + 4.5e-05 FAD + 0.22877 L-Glutamine + 0.22877 L-Glutamate + 0.532577 Glycine + 0.140922 Glycogen C6H10O5 + 0.185761 GTP + 41.6918 H2O + 0.082357 L-Histidine + 0.252562 L-Isoleucine + 0.391654 L-Leucine + 0.298316 L-Lysine + 0.133601 L-Methionine + 0.001967 Nicotinamide adenine dinucleotide + 4.5e-05 Nicotinamide adenine dinucleotide - reduced + 0.000118 Nicotinamide adenine dinucleotide phosphate + 0.000366 Nicotinamide adenine dinucleotide phosphate - reduced + 0.001462 phosphatidylethanolamine + 0.025256 Peptidoglycan subunit of Escherichia coli + 0.000353 phosphatidylglycerol + 0.161054 L-Phenylalanine + 1e-06 Protoheme + 0.192166 L-Proline + 3.9e-05 phosphatidylserine + 0.032027 Putrescine + 0.18759 L-Serine + 0.006405 Spermidine + 2e-06 Succinyl-CoA + 0.220534 L-Threonine + 0.049414 L-Tryptophan + 0.119875 L-Tyrosine + 0.002745 UDPglucose + 0.124451 UTP + 0.367862 L-Valine => 41.6918 ADP + 41.6914 H+ + 41.6936 Phosphate + 0.668191 Diphosphate